Elevated soluble plasma cytokine levels in SCZ and BD may be a result of increased shedding from their membrane-bound form in BD, but blood leukocytes seem an unlikely source as TNF mRNA is downregulated in both disorders
A Study of TNF Pathway Activation in Schizophrenia and Bipolar Disorder in Plasma and Brain Tissue. Eva Zsuzsanna Hoseth, et al. Schizophr Bull. 2017 Jul;43(4):881-890. PMC5515106, F1

Elevated soluble plasma cytokine levels in SCZ and BD may be a result of increased shedding from their membrane-bound form in BD, but blood leukocytes seem an unlikely source as TNF mRNA is downregulated in both disorders. There are no strong indications of alterations in TNF-related signaling molecules in prefrontal cortex, however, soluble plasma cytokines can pass through the blood brain barrier, and differential expression of these molecules may occur in other regions of the brain. The increase in plasma cytokines may also be a result of heightened immune activity in other lymphatic tissues and organs as well as endothelial cells.
